N-formylglutamate amidohydrolase (hutG, PA5091)

Organism: Pseudomonas aeruginosa PAO1
Location: Cytoplasmic
General function: peptidoglycan catabolic process, histidine catabolic process
Specific function: N-acetylmuramoyl-L-alanine amidase activity, N-formylglutamate deformylase activity, N-formylglutamate deformylase activity

Gene Ontology
Function: N-acetylmuramoyl-L-alanine amidase activity; N-formylglutamate deformylase activity; N-formylglutamate deformylase activity
Process: peptidoglycan catabolic process; histidine catabolic process